A human signalling or metabolic network element (an asterisk marks a variant)

Definition:
TP53* // (CDKN1A,GADD45,BAX,BAK1,DDB2,POLK)

Steps:
(1) TP53* has lost its interaction with (CDKN1A,GADD45,BAX,BAK1,DDB2,POLK) (CDKN1A, GADD45A, GADD45B, GADD45G, BAX, BAK1, DDB2, POLK).

Variants:
  7157v1 (TP53*)  TP53 mutation

Genes:
  TP53; tumor protein p53 (GeneID 7157)
  CDKN1A; cyclin dependent kinase inhibitor 1A (GeneID 1026)
  GADD45A; growth arrest and DNA damage inducible alpha (GeneID 1647)
  GADD45B; growth arrest and DNA damage inducible beta (GeneID 4616)
  GADD45G; growth arrest and DNA damage inducible gamma (GeneID 10912)
  BAX; BCL2 associated X, apoptosis regulator (GeneID 581)
  BAK1; BCL2 antagonist/killer 1 (GeneID 578)
  DDB2; damage specific DNA binding protein 2 (GeneID 1643)
  POLK; DNA polymerase kappa (GeneID 51426)

Name of this network: Mutation-inactivated TP53 to transcription
KEGG network element N00115, Homo sapiens
Type: Variant

Network maps:
  Colorectal cancer (nt06260)
  Gastric cancer (nt06261)
  Pancreatic cancer (nt06262)
  Hepatocellular carcinoma (nt06263)
  Bladder cancer (nt06265)
  Non-small cell lung cancer (nt06266)
  Small cell lung cancer (nt06267)
  Melanoma (nt06268)
  Basal cell carcinoma (nt06269)
  Breast cancer (nt06270)
  Endometrial cancer (nt06271)
  Glioma (nt06273)
  Thyroid cancer (nt06274)
  Chronic myeloid leukemia (nt06276)
  Transcription (cancer) (nt06240)

Pathways:
  Colorectal cancer (hsa05210)
  Pancreatic cancer (hsa05212)
  Hepatocellular carcinoma (hsa05225)
  Gastric cancer (hsa05226)
  Glioma (hsa05214)
  Chronic myeloid leukemia (hsa05220)
  Basal cell carcinoma (hsa05217)
  Melanoma (hsa05218)
  Thyroid cancer (hsa05216)
  Bladder cancer (hsa05219)
  Endometrial cancer (hsa05213)
  Breast cancer (hsa05224)
  Small cell lung cancer (hsa05222)
  Non-small cell lung cancer (hsa05223)

Diseases:
  Colorectal cancer (H00020)
  Pancreatic cancer (H00019)
  Hepatocellular carcinoma (H00048)
  Gastric cancer (H00018)
  Glioma (H00042)
  Chronic myeloid leukemia (H00004)
  Basal cell carcinoma (H00039)
  Melanoma (H00038)
  Thyroid cancer (H00032)
  Bladder cancer (H00022)
  Endometrial cancer (H00026)
  Breast cancer (H00031)
  Small cell lung cancer (H00013)
  Non-small cell lung cancer (H00014)

References:
  Kirsch DG and Kastan MB. Tumor-suppressor p53: implications for tumor development and prognosis. J Clin Oncol 16:3158-68 (1998) PMID:9738588
  Fridman JS and Lowe SW. Control of apoptosis by p53. Oncogene 22:9030-40 (2003) doi:10.1038/sj.onc.1207116
  Tokino T and Nakamura Y. The role of p53-target genes in human cancer. Crit Rev Oncol Hematol 33:1-6 (2000) doi:10.1016/S1040-8428(99)00051-7
  Reed SM and Quelle DE. p53 Acetylation: Regulation and Consequences. Cancers (Basel) 7:30-69 (2014) doi:10.3390/cancers7010030
